MNXR157907: Glucosaminylphosphatidylinositolacetyltransferase(plasmodium,C18:0,C18:1,C16:0)

Reaction: Glucosaminyl-acylphosphatidyl inositol(plasmodium,C18:0,C18:1,inositol-C16:0) + CoA = D-glucosaminyl phosphatidyl inositol(plasmodium,C18:0,C18:1) + hexadecanoyl-CoA
Not balanced or not checked.

The same reaction in each source database:
- BiGG GPIAT_18_0_18_1_16_0 (Glucosaminylphosphatidylinositolacetyltransferase(plasmodium,C18:0,C18:1,C16:0)): Coenzyme A + Glucosaminyl-acylphosphatidyl inositol(plasmodium,C18:0,C18:1,inositol-C16:0) = Palmitoyl-CoA (n-C16:0CoA) + D-glucosaminyl phosphatidyl inositol(plasmodium,C18:0,C18:1)
